CAZyme families that share one substrate:

AA7 (EC 1.1.99.-)
AA10 (EC 1.14.99.54)
AA10 (EC 1.14.99.56)
AA15 (EC 1.14.99.54)
AA16 (EC 1.14.99.54)
AA9 (EC 1.14.99.54)
AA9 (EC 1.14.99.56)
CBM10
CBM17
CBM28
CBM30
CBM46
CBM49
CBM63
CBM64
CBM8
CBM9
GH12 (EC 3.2.1.4)
GH39 (EC 3.2.1.74)
GH48 (EC 3.2.1.176)
GH48 (EC 3.2.1.4)
GH5 (EC 3.2.1.74)
GH6 (EC 3.2.1.4)
GH6 (EC 3.2.1.73)
GH7 (EC 3.2.1.176)
GH7 (EC 3.2.1.4)
GH7 (EC 3.2.1.73)
GH74 (EC 3.2.1.4)
GH8 (EC 3.2.1.4)
GH9 (EC 3.2.1.4)
GH9 (EC 3.2.1.74)
GH9 (EC 3.2.1.91)
GH94 (EC 2.4.1.20)
GH94 (EC 2.4.1.321)
GH94 (EC 2.4.1.49)
GH5 (EC 3.2.1.91)
GH6 (EC 3.2.1.91)
GH124 (EC 3.2.1.4)
AA3 (EC 1.1.99.18)
AA9 (EC 1.14.99.-)
CBM104
GH26 (EC 3.2.1.4)
GH48 (EC 3.2.1.91)
GH51 (EC 3.2.1.91)

This is CAZyme families acting on cellulose.